6-phospho-D-galactono-1,5-lactone (cpd38662) in ModelSEED biochemistry

formula C6H9O9P, charge -2; SMILES O=C1O[C@H](COP(=O)([O-])[O-])[C@H](O)[C@H](O)[C@H]1O; InChIKey IJOJIVNDFQSGAB-MGCNEYSASA-L

ChEBI 145419

Formed in:
- NADP + 6-Phospho-D-galactose <=> NADPH + H+ + 6-phospho-D-galactono-1,5-lactone (rxn55189)
- NAD + 6-Phospho-D-galactose <=> NADH + H+ + 6-phospho-D-galactono-1,5-lactone (rxn55190)